MNXR159034: Beta-ketoacyl CoA thiolase (14:2 3-oxo-(5Z,8Z))

Reaction: 3-oxo-(5Z,8Z)-tetradecadienoyl-CoA (MNXM1091912) + CoA (MNXM727276) = (3Z,6Z)-dodecadienoyl-CoA (MNXM1092815) + acetyl-CoA (MNXM1104266)
Not balanced or not checked.
Compounds:
- 3-oxo-(5Z,8Z)-tetradecadienoyl-CoA (MNXM1091912; biggM:3otd58coa)
- CoA (MNXM727276; chebi:57287), C21H32N7O16P3S, charge -4, SMILES CC(C)(COP(=O)([O-])OP(=O)([O-])OC[C@H]1O[C@@H](N2C=NC3=C2N=CN=C3N)[C@H](O)[C@@H]1OP(=O)([O-])[O-])[C@@H](O)C(=O)NCCC(=O)NCCS
- (3Z,6Z)-dodecadienoyl-CoA (MNXM1092815; biggM:dd36coa)
- acetyl-CoA (MNXM1104266; chebi:57288), C23H34N7O17P3S, charge -4, SMILES CC(=O)SCCNC(=O)CCNC(=O)[C@H](O)C(C)(C)COP(=O)([O-])OP(=O)([O-])OC[C@H]1O[C@@H](N2C=NC3=C2N=CN=C3N)[C@H](O)[C@@H]1OP(=O)([O-])[O-]

The same reaction in each source database:
- BiGG KAT142_3OXO5Z8Z_m (Beta-ketoacyl CoA thiolase (14:2 3-oxo-(5Z,8Z))): Acetyl-CoA + (3Z,6Z)-dodecadienoyl-CoA = Coenzyme A + 3-oxo-(5Z,8Z)-tetradecadienoyl-CoA
- BiGG KAT142_3OXO5Z8Z_x (Beta-ketoacyl CoA thiolase (14:2 3-oxo-(5Z,8Z))): Acetyl-CoA + (3Z,6Z)-dodecadienoyl-CoA = Coenzyme A + 3-oxo-(5Z,8Z)-tetradecadienoyl-CoA
